# PKN3 (protein kinase N3)

Organism: Homo sapiens
Source: PhosphoSitePlus regulatory sites

Modified sites with a known effect (1):
- T718 phosphorylation: GFGDRTStFCGTPEF | domain Pkinase | function: enzymatic activity, induced | PMID 15282551

Protein type: EC 2.7.11.13; KINASE; Kinase, protein; Protein kinase, AGC; Protein kinase, Ser/Thr (non-receptor)
UniProt: Q6P5Z2
